Organism: Brucella ovis (strain ATCC 25840 / 63/290 / NCTC 10512)

Member: Ubiquinone biosynthesis O-methyltransferase, gene ubiG (BOV_1803), UniProt A5VSK3, EC 2.1.1.222, 2.1.1.64
  a 3-demethylubiquinol + S-adenosyl-L-methionine = a ubiquinol + S-adenosyl-L-homocysteine + H(+) [RHEA:44380]
  a 3-(all-trans-polyprenyl)benzene-1,2-diol + S-adenosyl-L-methionine = a 2-methoxy-6-(all-trans-polyprenyl)phenol + S-adenosyl-L-homocysteine + H(+) [RHEA:31411]
  Function: O-methyltransferase that catalyzes the 2 O-methylation steps in the ubiquinone biosynthetic pathway.
  Evidence for the pathway: by sequence model

Pathway: ubiquinone biosynthesis (cofactor biosynthesis) in Brucella ovis (strain ATCC 25840 / 63/290 / NCTC 10512).
